Target: ULBP3
Organism: Homo sapiens
Identifier: Q9BZM4
Protein name: UL16-binding protein 3

Regulation collected from pathway and interaction resources:
F11R (Junctional adhesion molecule A) acts on ULBP3 [Cellinker; PMID 32589946]
F3 (Tissue factor) acts on ULBP3 [Cellinker; PMID 32589946]

Intercellular roles and location: adhesion, cell adhesion, cell surface, cell surface ligand, extracellular, intracellular, ligand, peripheral, plasma membrane, plasma membrane peripheral, transmembrane